EC 1.11.2.4: fatty-acid peroxygenase (BRENDA)
Reaction: fatty acid + H2O2 = 3- or 2-hydroxy fatty acid + H2O
Class: Oxidoreductases > Acting on a peroxide as acceptor > Peroxygenases
Synonyms: alpha-fatty acid hydroxylase, CYP152A1, CYP152A2, CYP152B1, CYP505, cytochrome P450 monooxygenase, cytochrome P450BSbeta, fatty-acid hydroxylase, fatty-acid subterminal hydroxylase, hydrogen peroxide-dependent cytochrome P450BSbeta, hydrogen peroxide-dependent fatty acid alpha-hydroxylase, hydrogen peroxide-dependent peroxygenase cytochrome P450, P450 BM-3 peroxygenase 21B3, P450 peroxygenase, P450BSbeta, P450CLA, P450foxy, P450SPalpha, peroxygenase cytochrome P450, peroxygenase P450, peroxygenase P450SPalpha

Protein in Bacillus subtilis: cypC (O31440) [Lee 2002, Matsunaga 2001, Matsunaga 2002a, Matsunaga 2004, Matsunaga 2002b, Lee 2003, Shoji 2010]
Natural substrates and products in Bacillus subtilis: myristic acid + H2O2 -> ? (CYP152A1 attacks the beta-carbon as well as the alpha-carbon of myristic acid) [Matsunaga 2001]; P450BSbeta produces alpha- and beta-hydroxylated products at 33 and 67%, respectively [Matsunaga 2002a]; P450SPalpha produces the alpha-hydroxylated products at 100% [Matsunaga 2002a]; myristic acid + H2O2 -> ? [Matsunaga 2002a, Matsunaga 2002b, Lee 2003, Shoji 2010]; fatty acid + H2O2 -> ? [Matsunaga 2004]; the enzyme never requires a supply of electrons or protons [Matsunaga 2004]; 3,5,3',5'-tetramethylbenzidine + H2O2 -> ? (a myristic acid-dependent reaction, when deuterated myristic acid is used as a substrate to decrease hydroxylation activity, the rate of 3,5,3',5'-tetramethylbenzidine oxidation increases) [Matsunaga 2002b]; a reductase and NAD(P)H are not required for activity [Matsunaga 2002b]; P450BSbeta produces both the beta-OH (60%) and the alpha-OH (40%) fatty acids. Ferredoxin, ferredoxin reductase, and P450 reductase systems do not appear to function in P450BSbeta reactions. P450BSbeta does not require any electrons and protons for catalytic activity, because it utilizes H2O2 as an oxidant instead of O2/2e-/2H+. This enzyme requires neither a reductase nor a proton delivery system [Lee 2003]; palmitic acid + H2O2 -> ? [Shoji 2010]
Substrates and products in Bacillus subtilis: myristic acid + H2O2 -> ? [Lee 2002, Matsunaga 2001]; myristic acid + cumene hydroperoxide -> ? [Matsunaga 2001]; 2-hydroxylauric acid + H2O2 -> ? [Matsunaga 2002a]; myristic acid + H2O2 -> 2-hydroxy-myristic acid [Matsunaga 2002a]; 3,5,3',5'-tetramethylbenzidine + H2O2 -> ? [Matsunaga 2004]; palmitic acid + H2O2 -> ? [Lee 2003]; 1-methoxynaphthalene + H2O2 -> 4-methoxy-1-naphthol + H2O (in the presence of heptanoic acid as a decoy molecule) [Shoji 2010]
Cofactors in Bacillus subtilis: heme [Matsunaga 2001, Matsunaga 2002b, Lee 2003]; heme (heme-thiolate protein) [Matsunaga 2004]
Inhibitors (-) in Bacillus subtilis: 3,5,3',5'-tetramethylbenzidine (3,5,3',5'-tetramethylbenzidine as an additional substrate intercepts the hydroxylation of myristic acid) [Matsunaga 2002b]; myristic acid (myristic acid hydroxylation is inhibited by 3,5,3',5'-tetramethylbenzidine oxidation in a 3,5,3',5'-tetramethylbenzidine concentration-dependent manner) [Matsunaga 2002b]
KM in Bacillus subtilis: 0.021 mM for H2O2 (wild type enzyme, using myristic acid as cosubstrate, in 0.1 M potassium phosphate buffer (pH 6.7), at 25°C) [Matsunaga 2001]; 0.11 mM for cumene hydroperoxide (mutant enzyme R242A, using myristic acid as cosubstrate, in 0.1 M potassium phosphate buffer (pH 6.7), at 25°C) [Matsunaga 2001]; 0.2 mM for cumene hydroperoxide (wild type enzyme, using myristic acid as cosubstrate, in 0.1 M potassium phosphate buffer (pH 6.7), at 25°C) [Matsunaga 2001]; 0.21 mM for H2O2 (mutant enzyme R242K, using myristic acid as cosubstrate, in 0.1 M potassium phosphate buffer (pH 6.7), at 25°C) [Matsunaga 2001]; 0.24 mM for cumene hydroperoxide (mutant enzyme R242K, using myristic acid as cosubstrate, in 0.1 M potassium phosphate buffer (pH 6.7), at 25°C) [Matsunaga 2001]; 4.4 mM for H2O2 (mutant enzyme R242A, using myristic acid as cosubstrate, in 0.1 M potassium phosphate buffer (pH 6.7), at 25°C) [Matsunaga 2001]; 0.058 mM for myristic acid (pH and temperature not specified in the publication) [Matsunaga 2002a]; 0.026 mM for myristic acid (pH and temperature not specified in the publication) [Matsunaga 2002b]; 0.026 mM for 3,5,3',5'-tetramethylbenzidine (pH and temperature not specified in the publication) [Matsunaga 2002b]; 0.035 mM for H2O2 (pH and temperature not specified in the publication) [Matsunaga 2002b]
Variants in Bacillus subtilis: A246K (the mutant shows a large decrease in activity and a roughly 19fold lower affinity for myristic acid than the wild type enzyme) [Matsunaga 2001]; A246S (the mutation decreases the catalytic activity, but does not affect affinity for myristic acid) [Matsunaga 2001]; A246V (the mutant shows slightly reduced activity and moderately reduced affinity for myristic acid) [Matsunaga 2001]; F250K (the mutant shows decreased specific activity compared to the wild type enzyme) [Matsunaga 2001]; I244K (the mutant shows decreased specific activity compared to the wild type enzyme) [Matsunaga 2001]; I247K (the mutant shows decreased specific activity compared to the wild type enzyme) [Matsunaga 2001]; L237K (the mutants shows specific activity similar to the wild type enzyme) [Matsunaga 2001]; L241K (the mutants shows specific activity similar to the wild type enzyme) [Matsunaga 2001]; L251K (the mutant shows decreased specific activity compared to the wild type enzyme) [Matsunaga 2001]; P243A (the mutant shows decreased specific activity compared to the wild type enzyme and gives an absorption spectrum that is not characteristic of a nitrogenous ligand-bound form of a ferric P450) [Matsunaga 2001]; P243H (inactive, the mutant gives an absorption spectrum characteristic of a nitrogenous ligand-bound form of a ferric P450) [Matsunaga 2001]; P243K (inactive, the mutant gives an absorption spectrum characteristic of a nitrogenous ligand-bound form of a ferric P450) [Matsunaga 2001]; P243S (the mutant shows decreased specific activity compared to the wild type enzyme and gives an absorption spectrum that is not characteristic of a nitrogenous ligand-bound form of a ferric P450) [Matsunaga 2001]; R242A (the mutant shows about a 5fold lower affinity than the wild type for myristic acid, if cumene hydroperoxide is used instead of H2o2, however, the Km value is not affected much by this substitution) [Matsunaga 2001]; R242K (the mutant shows a large decrease in activity for myristic acid and H2O2, if cumene hydroperoxide is used instead of H2o2, however, the Km value is not affected much by this substitution) [Matsunaga 2001]; S248K (the mutant shows decreased specific activity compared to the wild type enzyme) [Matsunaga 2001]; V245K (the mutant shows decreased specific activity compared to the wild type enzyme) [Matsunaga 2001]; Y249K (the mutant shows decreased specific activity compared to the wild type enzyme) [Matsunaga 2001]; R242K (the mutant enzyme bound with deuterated myristic acid shows greatly increased rate of 3,5,3',5'-tetramethylbenzidine oxidation) [Matsunaga 2002b]
Variants in Bacillus subtilis: F79L (the specific activity is reduced by half compared to the wild type enzyme) [Lee 2003]; F79L/V170F (the double mutant exhibits 10% of the activity of the wild type enzyme) [Lee 2003]; V170F (the mutant exhibits 30% of the activity of the wild type enzyme) [Lee 2003]; V170F (the hydroxylation activity of V170F for myristic acid is about one third of that of the wild type, but its catalytic activities for aromatic hydroxylation in the presence of octanoic acid or nonanoic acid are comparable to the catalytic activity of the wild type with pentanoic acid) [Shoji 2010]
Subunits in Bacillus subtilis: 2 * 48000, SDS-PAGE [Lee 2002]
Molecular weight in Bacillus subtilis: 48000 Da (SDS-PAGE) [Lee 2002]
Crystal structure in Bacillus subtilis: sitting drop vapor diffusion method, using 10% (w/v) PEG 4000 and 50 mM MES (pH 6.8) or 10% (w/v) PEG 4000, 0.15 mM magnesium acetate and 50 mM MES (pH 6.5) in the presence of 2 mM myristic acid [Lee 2002]; ferric P450BSbeta in the substrate-bound form, sitting drop vapor diffusion method, using 10% (w/v) polyethylene glycol 3350 and 50 mM MES at pH 6.8, at 20°C [Lee 2003]
Cloning in Bacillus subtilis: expressed in Escherichia coli BL21 cells [Lee 2002]; expressed in Escherichia coli M15 (pREP4) cells [Matsunaga 2001, Lee 2003]; expressed in Escherichia coli [Matsunaga 2002a]
Purification in Bacillus subtilis: Ni-NTA agarose column chromatography, gel filtration [Matsunaga 2001]
Names used in Bacillus subtilis: cytochrome P450BSbeta [Lee 2002, Matsunaga 2002b]; fatty-acid hydroxylase [Lee 2002]; CYP152A1 [Matsunaga 2001, Matsunaga 2002a, Matsunaga 2002b, Lee 2003, Shoji 2010]; peroxygenase cytochrome P450 [Matsunaga 2001, Matsunaga 2002b]; hydrogen peroxide-dependent peroxygenase cytochrome P450 [Matsunaga 2002a]; P450BSbeta [Matsunaga 2002a, Matsunaga 2004, Lee 2003]; peroxygenase P450 [Matsunaga 2004]; hydrogen peroxide-dependent cytochrome P450BSbeta [Shoji 2010]; P450 peroxygenase [Shoji 2010]

Protein in Sphingomonas paucimobilis: studied in [Matsunaga 2002a, Matsunaga 2004, Imai 2000]
Natural substrates and products in Sphingomonas paucimobilis: P450BSbeta produces alpha- and beta-hydroxylated products at 33 and 67%, respectively [Matsunaga 2002a]; P450SPalpha produces the alpha-hydroxylated products at 100% [Matsunaga 2002a]; myristic acid + H2O2 -> ? [Matsunaga 2002a]; fatty acid + H2O2 -> ? [Matsunaga 2004]; the enzyme never requires a supply of electrons or protons [Matsunaga 2004]
Substrates and products in Sphingomonas paucimobilis: 2-hydroxylauric acid + H2O2 -> ? [Matsunaga 2002a]; myristic acid + H2O2 -> 2-hydroxy-myristic acid [Matsunaga 2002a]; 3,5,3',5'-tetramethylbenzidine + H2O2 -> ? [Matsunaga 2004]; lauric acid + H2O2 -> ? [Imai 2000]
Cofactors in Sphingomonas paucimobilis: heme (heme-thiolate protein) [Matsunaga 2004]; heme [Imai 2000]
Inhibitors (-) in Sphingomonas paucimobilis: cyanide [Imai 2000]; the fatty acid alpha-hydroxylase activity of P450SPbeta is not affected when 80% of CO (by volume) is used as the gas phase in the reaction [Imai 2000]
KM in Sphingomonas paucimobilis: 0.041 mM for myristic acid (pH and temperature not specified in the publication) [Matsunaga 2002a]
Cloning in Sphingomonas paucimobilis: expressed in Escherichia coli [Matsunaga 2002a, Imai 2000]
Names used in Sphingomonas paucimobilis: CYP152B1 [Matsunaga 2002a]; hydrogen peroxide-dependent peroxygenase cytochrome P450 [Matsunaga 2002a]; P450SPalpha [Matsunaga 2002a, Matsunaga 2004]; peroxygenase P450 [Matsunaga 2004]; hydrogen peroxide-dependent fatty acid alpha-hydroxylase [Imai 2000]; peroxygenase P450SPalpha [Imai 2000]

Protein in Clostridium acetobutylicum: CA_C3330 (Q97DZ0) [Girhard 2007]
Natural substrates and products in Clostridium acetobutylicum: CYP152A2 has a clear preference for hydroxylation at alpha-position [Girhard 2007]; myristic acid + H2O2 -> ? [Girhard 2007]
Substrates and products in Clostridium acetobutylicum: lauric acid + H2O2 -> ? (after 2 min of reaction conversion of 0.06 mM lauric acid reaches 55%) [Girhard 2007]; even chain fatty acids with chain length between C10 and C16 are the substrates for P450CLA [Girhard 2007]; the initial activities of P450CLA in reconstitution systems based on the use of oxygen and NADPH are either much lower than those measured with H2O2 or not measurable at all, no conversion is detected for caprylic acid and stearic acid [Girhard 2007]; myristic acid + H2O2 -> ? (highest activity, after 2 min of reaction conversion of 0.06 mM myristic acid reaches 40%) [Girhard 2007]; palmitic acid + H2O2 -> ? (after 2 min of reaction conversion of 0.06 mM palmitic acid reaches 60%) [Girhard 2007]
Inhibitors (-) in Clostridium acetobutylicum: H2O2 (although a high concentration of hydrogen peroxide of 0.2 mM is necessary for high activities of the enzyme, it leads to a fast enzyme inactivation within 2-4 min) [Girhard 2007]
Function in Clostridium acetobutylicum: physiological function (CYP152A2 is a rapid hydrogen peroxide scavenging enzyme) [Girhard 2007]
Subunits in Clostridium acetobutylicum: x * 48000, SDS-PAGE [Girhard 2007]
Molecular weight in Clostridium acetobutylicum: 48000 Da (SDS-PAGE) [Girhard 2007]
Cloning in Clostridium acetobutylicum: expressed in Escherichia coli BL21(DE3) cells [Girhard 2007]
Purification in Clostridium acetobutylicum: Ni-NTA column chromatography [Girhard 2007]
Names used in Clostridium acetobutylicum: alpha-fatty acid hydroxylase [Girhard 2007]; CYP152A2 [Girhard 2007]; cytochrome P450 monooxygenase [Girhard 2007]; P450CLA [Girhard 2007]

Protein in Fusarium oxysporum: CYP505 (Q9Y8G7) [Kitazume 2000]
Natural substrates and products in Fusarium oxysporum: the enzyme catalyzes the subterminal (omega-1 to omega-3) hydroxylation of fatty acids. The enzyme can complete its function without the aid of other proteinaceous components such as NADPH-cytochrome P450 oxidoreductase [Kitazume 2000]; myristic acid + H2O2 -> ? [Kitazume 2000]
Localisation in Fusarium oxysporum: membrane [Kitazume 2000]
Source tissue in Fusarium oxysporum: mycelium [Kitazume 2000]
Molecular weight in Fusarium oxysporum: 117900 Da (calculated from amino acid sequence) [Kitazume 2000]; 118000 Da (estimated from SDS-PAGE) [Kitazume 2000]
Cloning in Fusarium oxysporum: expressed in Saccharomyces cerevisiae [Kitazume 2000]
Names used in Fusarium oxysporum: CYP505 (bifunctional fusion enzyme, the primary structure of P450foxy can be divided into P450, P450 reductase and their linker domains) [Kitazume 2000]; fatty-acid subterminal hydroxylase [Kitazume 2000]; P450foxy (bifunctional fusion enzyme, the primary structure of P450foxy can be divided into P450, P450 reductase and their linker domains) [Kitazume 2000]

Protein in Priestia megaterium: studied in [Salazar 2003]
Natural substrates and products in Priestia megaterium: P450 BM-3 peroxygenase 21B3 is a laboratory-evolved variant of the P450 BM-3 heme domain which functions as an H2O2-driven hydroxylase (peroxygenase) and does not require NADPH, O2 , or the reductase [Salazar 2003]
Substrates and products in Priestia megaterium: 12-4-nitrophenoxycarboxylic acid + H2O2 -> 4-nitrophenolate + ? [Salazar 2003]
Variants in Priestia megaterium: F878A (P450 BM-3 heme domain containing the single amino acid substitution F87A is significantly more active than wild type heme domain in reactions driven by H2O2) [Salazar 2003]
Cloning in Priestia megaterium: expressed in Escherichia coli [Salazar 2003]
Names used in Priestia megaterium: P450 BM-3 peroxygenase 21B3 [Salazar 2003]

Protein in Fusarium oxysporum MT-811: CYP505 (Q9Y8G7) [Kitazume 2000]
Natural substrates and products in Fusarium oxysporum MT-811: the enzyme catalyzes the subterminal (omega-1 to omega-3) hydroxylation of fatty acids. The enzyme can complete its function without the aid of other proteinaceous components such as NADPH-cytochrome P450 oxidoreductase [Kitazume 2000]; myristic acid + H2O2 -> ? [Kitazume 2000]

References:
[Lee 2002] Lee, D.S.; Yamada, A.; Matsunaga, I.; Ichihara, K.; Adachi, S.; Park, S.Y.; Shiro, Y. Crystallization and preliminary X-ray diffraction analysis of fatty-acid hydroxylase cytochrome P450BSbeta from Bacillus subtilis (2002), Acta Crystallogr. Sect. D, 58, 687-689.
[Matsunaga 2001] Matsunaga, I.; Ueda, A.; Sumimoto, T.; Ichihara, K.; Ayata, M.; Ogura, H. Site-directed mutagenesis of the putative distal helix of peroxygenase cytochrome P450 (2001), Arch. Biochem. Biophys., 394, 45-53.
[Girhard 2007] Girhard, M.; Schuster, S.; Dietrich, M.; Durre, P.; Urlacher, V.B. Cytochrome P450 monooxygenase from Clostridium acetobutylicum: a new alpha-fatty acid hydroxylase (2007), Biochem. Biophys. Res. Commun., 362, 114-119.
[Matsunaga 2002a] Matsunaga, I.; Yamada, A.; Lee, D.S.; Obayashi, E.; Fujiwara, N.; Kobayashi, K.; Ogura, H.; Shiro, Y. Enzymatic reaction of hydrogen peroxide-dependent peroxygenase cytochrome P450s: kinetic deuterium isotope effects and analyses by resonance Raman spectroscopy (2002), Biochemistry, 41, 1886-1892.
[Salazar 2003] Salazar, O.; Cirino, P.C.; Arnold, F.H. Thermostabilization of a cytochrome P450 peroxygenase (2003), ChemBioChem, 4, 891-893.
[Matsunaga 2004] Matsunaga, I.; Shiro, Y. Peroxide-utilizing biocatalysts: structural and functional diversity of heme-containing enzymes (2004), Curr. Opin. Chem. Biol., 8, 127-132.
[Matsunaga 2002b] Matsunaga, I.; Sumimoto, T.; Ayata, M.; Ogura, H. Functional modulation of a peroxygenase cytochrome P450: novel insight into the mechanisms of peroxygenase and peroxidase enzymes (2002), FEBS Lett., 528, 90-94.
[Imai 2000] Imai, Y.; Matsunaga, I.; Kusunose, E.; Ichihara, K. Unique heme environment at the putative distal region of hydrogen peroxide-dependent fatty acid alpha-hydroxylase from Sphingomonas paucimobilis (peroxygenase P450SPalpha) (2000), J. Biochem., 128, 189-194.
[Kitazume 2000] Kitazume, T.; Takaya, N.; Nakayama, N.; Shoun, H. Fusarium oxysporum fatty-acid subterminal hydroxylase (CYP505) is a membrane-bound eukaryotic counterpart of Bacillus megaterium cytochrome P450BM3 (2000), J. Biol. Chem., 275, 39734-39740.
[Lee 2003] Lee, D.-S.; Yamada, A.; Sugimoto, H.; Matsunaga, I.; Ogura, H.; Ichihara, K.; Adachi, S.-i.; Park, S.-Y.; Shiro, Y. Substrate recognition and molecular mechanism of fatty acid hydroxylation by cytochrome P450 from Bacillus subtilis: Crystallographic, spectroscopic, and mutational studies (2003), J. Biol. Chem., 278, 9761-9767.
[Shoji 2010] Shoji, O.; Wiese, C.; Fujishiro, T.; Shirataki, C.; Wunsch, B.; Watanabe, Y. Aromatic C-H bond hydroxylation by P450 peroxygenases: a facile colorimetric assay for monooxygenation activities of enzymes based on Russig’s blue formation (2010), J. Biol. Inorg. Chem., 15, 1109-1115.